D-aminoacyl-tRNA deacylase
EC 3.1.1.96
Class: Hydrolases > Acting on ester bonds > Carboxylic-ester hydrolases
Systematic name: D-aminoacyl-tRNA aminoacylhydrolase
Also called: Dtd2; D-Tyr-tRNA(Tyr) deacylase; D-Tyr-tRNATyr deacylase; D-tyrosyl-tRNATyr aminoacylhydrolase; dtdA (gene name)

[Reaction]
  (1) a D-aminoacyl-tRNA + H2O = a D-amino acid + tRNA
  (2) glycyl-tRNAAla + H2O = glycine + tRNAAla

[Substrates]
  D-aminoacyl-tRNA; H2O; glycyl-tRNAAla

[Products]
  D-amino acid; tRNA; glycine; tRNA(Ala)

[Comment]
  The enzyme, found in all domains of life, can cleave mischarged glycyl-tRNAAla [5]. The enzyme from Escherichia coli can cleave D-tyrosyl-tRNATyr, D-aspartyl-tRNAAsp and D-tryptophanyl-tRNATrp [1]. Whereas the enzyme from the archaeon Pyrococcus abyssi is a zinc protein, the enzyme from Escherichia coli does not carry any zinc [2].

[Orthologs]
  D-aminoacyl-tRNA deacylase (dtd3, K29064)
  D-aminoacyl-tRNA deacylase (dtd, DTD, K07560): human DTD2, DTD1; budding yeast DTD1; Arabidopsis AT4G18460; E. coli dtd
  D-aminoacyl-tRNA deacylase (dtdA, GEK1, K09716): Arabidopsis GEK1

[History]
  EC 3.1.1.96 created 2014, modified 2019

[References]
  Soutourina J et al. Metabolism of D-aminoacyl-tRNAs in Escherichia coli and Saccharomyces cerevisiae  cells. J Biol Chem 275:32535-42 (2000) PMID:10918062
  Ferri-Fioni ML et al. Structure of crystalline D-Tyr-tRNA(Tyr) deacylase. A representative of a new class of tRNA-dependent hydrolases. J Biol Chem 276:47285-90 (2001) PMID:11568181
  Ferri-Fioni ML et al. Identification in archaea of a novel D-Tyr-tRNATyr deacylase. J Biol Chem 281:27575-85 (2006) PMID:16844682
  Wydau S et al. GEK1, a gene product of Arabidopsis thaliana involved in ethanol tolerance, is a D-aminoacyl-tRNA deacylase. Nucleic Acids Res 35:930-8 (2007) PMID:17251192
  Pawar KI et al. Role of D-aminoacyl-tRNA deacylase beyond chiral proofreading as a cellular defense against glycine mischarging by AlaRS. Elife 6:e24001 (2017) PMID:28362257
